Pathway figure: Intracellular life cycle of dengue virus
Paper: Recent Advances in Deciphering Viral and Host Determinants of Dengue Virus Replication and Pathogenesis . Karen Clyde, et al. J Virol. 2006 Dec;80(23):11418-11431. PMC1642597, F1

Caption: Intracellular life cycle of dengue virus. DENV binds (step 1) and enters (step 2) cells via an uncharacterized receptor(s) by RME. Endosomal acidification (step 3) results in an irreversible trimerization of the viral E protein, exposing the fusion domain. After being uncoated, the vRNA is translated (step 4) at ER-derived membranes, where it is processed into three structural and seven NS proteins. After the viral replication complex is synthesized, vRNA translation switches off and RNA synthesis (step 5) begins. Subsequently, successive rounds of translation (step 6) are followed by assembly in the ER. The virion is maturated in the Golgi compartment (step 7) and exits via the host secretory pathway. Viral proteins C, E, NS3, and NS5 have been observed in the nuclei of infected cells (, , , , ), and the vRNA associates specifically with a number of cellular proteins (, , , ); however, the biological significance is unknown. L-SIGN, liver/lymph node-specific ICAM-3-grabbing nonintegrin; PTB, polypyrimidine tract binding protein; EF-1α, elongation factor 1α; hnRNP L, heterogeneous nuclear ribonucleoprotein L; PDI, protein disulfide isomerase.
